Organism: Homo sapiens
Source: CORUM
Purification: molecular sieving
Reference: PMID 29040705

Subunits (2):
- HSD17B10 (hydroxysteroid 17-beta dehydrogenase 10): 3-hydroxyacyl-CoA dehydrogenase type-2
- TRMT10C (tRNA methyltransferase 10C, mitochondrial RNase P subunit): tRNA methyltransferase 10 homolog C

Complex: HSD17B10-TRMT10C complex
The MRPP1-MRPP2 complex is not only responsible for mitochondrial RNase P-based 5'-leader removal, but it also remains attached to the tRNA substrate to enable further downstream processing steps including 3'-tail removal by ELAC2 and 3'-CCA addition by the CCA adding enzyme.
Synonyms: MRPP1-MRPP2 complex
Functions: tRNA binding; tRNA processing; mitochondrial protein-containing complex
